EC 2.1.1.45: thymidylate synthase (BRENDA) (part 9 of 11)
Reaction: 5,10-methylenetetrahydrofolate + dUMP = dihydrofolate + dTMP

Protein in Tequatrovirus T4: studied in [Capco 1973, Galivan 1974, Belfort 1983, Livi 1994, Voeller 1995, Cho 1996, Gokhale 1996, Spencer 1997, Jung 2008]
Natural substrates and products in Tequatrovirus T4: 5,10-methylenetetrahydrofolate + dUMP -> dihydrofolate + dTMP [Capco 1973, Galivan 1974, Belfort 1983, Livi 1994, Voeller 1995, Cho 1996, Gokhale 1996, Spencer 1997]; 5,10-methylenetetrahydrofolate + dUMP -> 7,8-dihydrofolate + dTMP [Jung 2008]
Substrates and products in Tequatrovirus T4: 5,10-methylenetetrahydrofolate + dUMP <=> dihydrofolate + dTMP [Capco 1973, Galivan 1974, Belfort 1983, Livi 1994, Voeller 1995, Cho 1996, Gokhale 1996, Spencer 1997]
Inhibitors (-) in Tequatrovirus T4: 5-fluoro-2'-deoxyuridylic acid [Capco 1973, Galivan 1974]; trifluoromethyldeoxyuridine 5'-monophosphate [Capco 1973]; methotrexate [Belfort 1983]; Quinazoline [Belfort 1983]; novobiocin (coumarin antibiotic produced by Streptomyces nivens, at 10 mM concentration the self-splicing of primary transcripts is inhibited by about 5%, at 40 mM concentration the splicing rate is inhibited by about 50%. The splicing inhibition is strongly dependent on Mg2+) [Jung 2008]
Specific activity in Tequatrovirus T4: 14.45 µmol/min/mg [Capco 1973]
Subunits in Tequatrovirus T4: dimer (2 * 29000, SDS-PAGE) [Capco 1973]; dimer [Galivan 1974, Gokhale 1996, Spencer 1997]; dimer (2 * 32000, SDS-PAGE) [Belfort 1983]
Molecular weight in Tequatrovirus T4: 29000 Da (2 * 29000, SDS-PAGE) [Capco 1973]; 58000 Da (sucrose density gradient analysis) [Capco 1973]; 32000 Da (2 * 32000, SDS-PAGE) [Belfort 1983]
Stability in Tequatrovirus T4: quite unstable [Capco 1973]
Cloning in Tequatrovirus T4: T4 thymidilate synthase gene in amplification plasmid pKC30 [Belfort 1983]
Purification in Tequatrovirus T4: purified from phage infected E. coli [Capco 1973, Belfort 1983]
Application in Tequatrovirus T4: medicine (enzyme is believed to be the major site of the cytotoxic action of the cancer chemotherapeutic drug 5-fluorouracil, development of inhibitors as clinical useful drugs) [Belfort 1983, Voeller 1995, Spencer 1997]; medicine [Livi 1994]

Protein in Kitasatospora aureofaciens: industrial strain BMK [Galova 1992]
Natural substrates and products in Kitasatospora aureofaciens: 5,10-methylenetetrahydrofolate + dUMP -> dihydrofolate + dTMP [Galova 1992]
Substrates and products in Kitasatospora aureofaciens: 5,10-methylenetetrahydrofolate + dUMP <=> dihydrofolate + dTMP [Galova 1992]; monofunctional enzyme [Galova 1992]
Cofactors in Kitasatospora aureofaciens: NADPH (absolute requirement) [Galova 1992]
Metals and ions in Kitasatospora aureofaciens: Na+ (stimulates activity) [Galova 1992]
Activators (+) in Kitasatospora aureofaciens: beta-mercaptoethanol (essential for maximum activity) [Galova 1992]; dithioerythritol [Galova 1992]; dithiothreitol [Galova 1992]
Inhibitors (-) in Kitasatospora aureofaciens: 5-fluoro-2'-deoxyuridylic acid [Galova 1992]
KM in Kitasatospora aureofaciens: 0.00378 mM for 2'-deoxyuridylate [Galova 1992]; 0.0211 mM for N5,N10-methylenetetrahydrofolate [Galova 1992]; 0.0389 mM for NADPH [Galova 1992]
Specific activity in Kitasatospora aureofaciens: 0.00652 µmol/min/mg [Galova 1992]
Subunits in Kitasatospora aureofaciens: dimer (2 * 28000, SDS-PAGE) [Galova 1992]
Molecular weight in Kitasatospora aureofaciens: 28000 Da (2 * 28000, SDS-PAGE) [Galova 1992]; 77000 Da (gel filtration) [Galova 1992]
Temperature optimum in Kitasatospora aureofaciens: 30 °C [Galova 1992]
Temperature range in Kitasatospora aureofaciens: 15-60 °C [Galova 1992]
Stability in Kitasatospora aureofaciens: glycerol and Triton X-100 stabilize the enzyme [Galova 1992]
Storage in Kitasatospora aureofaciens: -20°C, TS activity of crude enzyme remains unchanged for 1 month of storage, purified enzyme loses 50% of its activity within 3-4 weeks [Galova 1992]

Protein in Leishmania major: studied in [Bachmann 1987, Pattanakitsakul 1984, So 1994, Ferrari 2008]; formerly called Leishmania tropica [Hekmat-Nejad 1996, Liang 1998]
Natural substrates and products in Leishmania major: 5,10-methylenetetrahydrofolate + dUMP -> dihydrofolate + dTMP [Bachmann 1987, Pattanakitsakul 1984, So 1994, Hekmat-Nejad 1996, Liang 1998]
Substrates and products in Leishmania major: 5,10-methylenetetrahydrofolate + dUMP <=> dihydrofolate + dTMP [Bachmann 1987, Pattanakitsakul 1984, So 1994, Hekmat-Nejad 1996, Liang 1998]; bifunctional enzyme dihydrofolate reductase-thymidylate synthase [So 1994, Hekmat-Nejad 1996, Liang 1998]; (6S)-tetrahydropteroylglutamate + 2-deoxyuridylate -> 7,8-dihydropteroylglutamate + thymidine phosphate [Liang 1998]; 5,10-methylenetetrahydrofolate + dUMP -> dihydrofolate + dTMP [Ferrari 2008]
Cofactors in Leishmania major: N5,N10-methylenetetrahydrofolate [Ferrari 2008]
Inhibitors (-) in Leishmania major: 5-fluoro-2'-deoxyuridylic acid [Bachmann 1987, So 1994, Hekmat-Nejad 1996, Liang 1998]; 1,1-bis-(4-hydroxyphenyl)-1H-naphtho[1,2-c]furan-3-one [Ferrari 2008]; 3,3-bis-(3-chloro-4-hydroxyphenyl)-1H,3H-[1,8-c,d]pyran-1-one [Ferrari 2008]; benzyloxycarbonylamino-N,O-didansyl-L-tyrosine [Ferrari 2008]; N,O-didansyl-L-tyrosine [Ferrari 2008]
kcat in Leishmania major: 1.67 s-1 for 2'-deoxyuridine [Liang 1998]
Subunits in Leishmania major: dimer (2 * 56000) [Bachmann 1987]; dimer [Pattanakitsakul 1984, So 1994, Hekmat-Nejad 1996]
Molecular weight in Leishmania major: 56000 Da (2 * 56000) [Bachmann 1987]; 110000 Da [Bachmann 1987]; 150000 Da (gel filtration) [Pattanakitsakul 1984]
Cloning in Leishmania major: clone harbors the pO2CLSA-4 plasmid expressed in an Escherichia coli Rue 10 expression vector [Liang 1998]

Protein in Leishmania panamensis: S5M3K7 [Osorio 2013]
Natural substrates and products in Leishmania panamensis: 5,10-methylenetetrahydrofolate + dUMP -> dihydrofolate + dTMP [Osorio 2013]
Inhibitors (-) in Leishmania panamensis: atherospermidine (competitive inhibition) [Osorio 2013]; isomoschatoline (competitive inhibition) [Osorio 2013]; liriodenine (competitive inhibition) [Osorio 2013]; melosmine (competitive inhibition) [Osorio 2013]; methotrexate (competitive inhibition) [Osorio 2013]; inhibitory effect of antifolate drugs on enzymatic activity, and inhibitory activity of four aporphine alkaloids from Rollinia pittieri and Pseudomalmea boyacana, and some 2,4-diamino-pyrimidine antifolates, overview [Osorio 2013]; pyrimethamine (competitive inhibition) [Osorio 2013]; trimethoprim (competitive inhibition) [Osorio 2013]
Function in Leishmania panamensis: evolution (dihydrofolate reductase (DHFR) and thymidylate synthase (TS) have undergone a fusion event generating a single polypeptide but conserving the two functions in trypanosomatids) [Osorio 2013]; physiological function (dihydrofolate reductase is an essential enzyme in the tetrahydrofolate pathway which catalyzes the NADPH-dependent reduction of 7,8-dihydrofolate (H2F) to the 5,6,7,8-tetrahydrofolate needed to maintain intracellular pools of tetrahydrofolate and its derivatives. These are essential cofactors in the biosynthesis of purines, pyrimidines and several amino acids) [Osorio 2013]
Subunits in Leishmania panamensis: x * 58000, recombinant bifunctional enzyme DHFR-TS, SDS-PAGE [Osorio 2013]
pH optimum in Leishmania panamensis: 6 (assay at) [Osorio 2013]
Temperature optimum in Leishmania panamensis: 28 °C (assay at) [Osorio 2013]
Storage in Leishmania panamensis: -20°C, purified recombinant protein, stable at pH 6.0 over a period of 1 month [Osorio 2013]
Cloning in Leishmania panamensis: recombinant bifunctional enzyme DHFR-TS, DNA and amino acid sequence determination and analysis, recombinant expression of His-tagged enzyme in Escherichia coli strain M15(pREP4) [Osorio 2013]
Purification in Leishmania panamensis: recombinant His-tagged enzyme from Escherichia coli strain M15(pREP4) by nickel affinity chromatography [Osorio 2013]
Names used in Leishmania panamensis: DHFR-TS [Osorio 2013]; dihydrofolate reductase-thymidylate synthase [Osorio 2013]

Protein in Tetradesmus obliquus: unicellular green algae [Bachmann 1987]
Natural substrates and products in Tetradesmus obliquus: 5,10-methylenetetrahydrofolate + dUMP -> dihydrofolate + dTMP [Bachmann 1987]
Substrates and products in Tetradesmus obliquus: 5,10-methylenetetrahydrofolate + dUMP <=> dihydrofolate + dTMP [Bachmann 1987]; bifunctional enzyme thymidilate synthase-dihydrofolate reductase, not possible to separate the 2 activities [Bachmann 1987]
Inhibitors (-) in Tetradesmus obliquus: 5-fluoro-2'-deoxyuridylic acid [Bachmann 1987]; Arabinouridylate [Bachmann 1987]; Hydroxyurea (supresses thymidilate synthase in growing algae, but no effect on purified enzyme) [Bachmann 1987]; methotrexate [Bachmann 1987]
Specific activity in Tetradesmus obliquus: 0.0257 µmol/min/mg [Bachmann 1987]
Subunits in Tetradesmus obliquus: dimer (2 * 50000, SDS-PAGE) [Bachmann 1987]
Molecular weight in Tetradesmus obliquus: 50000 Da (2 * 50000, SDS-PAGE) [Bachmann 1987]; 100000 Da (sedimentation in sucrose density gradients) [Bachmann 1987]
pH optimum in Tetradesmus obliquus: 7.5 [Bachmann 1987]
pH range in Tetradesmus obliquus: 6-9 (activity is negligible below pH 6.0 and above pH 9.0) [Bachmann 1987]
Temperature optimum in Tetradesmus obliquus: 25-30 °C [Bachmann 1987]
Stability in Tetradesmus obliquus: -80°C, storage in 30% glycerol stabilizes enzyme [Bachmann 1987]
Storage in Tetradesmus obliquus: -80°C, storage in 30% glycerol stabilizes enzyme [Bachmann 1987]; 5°C half-life in buffered solution only 2 days [Bachmann 1987]

Protein in Plasmodium vivax: studied in [Ferrari 2008, Chanama 2011]
Substrates and products in Plasmodium vivax: 5,10-methylenetetrahydrofolate + dUMP -> dihydrofolate + dTMP [Ferrari 2008, Chanama 2011]
Cofactors in Plasmodium vivax: N5,N10-methylenetetrahydrofolate [Ferrari 2008]
Inhibitors (-) in Plasmodium vivax: 1,1-bis-(4-hydroxyphenyl)-1H-naphtho[1,2-c]furan-3-one [Ferrari 2008]; 3,3-bis-(3-chloro-4-hydroxyphenyl)-1H,3H-[1,8-c,d]pyran-1-one [Ferrari 2008]; benzyloxycarbonylamino-N,O-didansyl-L-tyrosine [Ferrari 2008]; N,O-didansyl-L-tyrosine [Ferrari 2008]
Variants in Plasmodium vivax: C506A (inactive) [Chanama 2011]; C506D (inactive) [Chanama 2011]; C506F (inactive) [Chanama 2011]; C506P (inactive) [Chanama 2011]; C506Y (inactive) [Chanama 2011]; R486D (inactive) [Chanama 2011]; R486L (inactive) [Chanama 2011]; R486Y (inactive) [Chanama 2011]
Subunits in Plasmodium vivax: homodimer [Chanama 2011]
Cloning in Plasmodium vivax: expressed in Escherichia coli chi2913RecA and BL21(DE3)pLysS cells [Chanama 2011]
Purification in Plasmodium vivax: methotrexate-Sepharose column chromatography and anion exchange column chromatography [Chanama 2011]

Protein in Trypanosoma lewisi: natural pathogen of rats [Al Chalabi 1977]
Natural substrates and products in Trypanosoma lewisi: 5,10-methylenetetrahydrofolate + dUMP -> dihydrofolate + dTMP [Al Chalabi 1977]
Substrates and products in Trypanosoma lewisi: 5,10-methylenetetrahydrofolate + dUMP <=> dihydrofolate + dTMP [Al Chalabi 1977]
Inhibitors (-) in Trypanosoma lewisi: 2-mercaptoethanol [Al Chalabi 1977]; antrycide [Al Chalabi 1977]; dimidium [Al Chalabi 1977]; ethidium [Al Chalabi 1977]; Mg2+ [Al Chalabi 1977]; Pentamidine [Al Chalabi 1977]; prothidium [Al Chalabi 1977]; suramin [Al Chalabi 1977]
Specific activity in Trypanosoma lewisi: 0.00038 µmol/min/mg [Al Chalabi 1977]
Source tissue in Trypanosoma lewisi: blood (intracellular parasites, host blood) [Al Chalabi 1977]; blood (obtained from infected rat blood) [Al Chalabi 1977]
pH optimum in Trypanosoma lewisi: 6.5-6.7 [Al Chalabi 1977]
Application in Trypanosoma lewisi: medicine (possible target for chemotherapeutic attack) [Al Chalabi 1977]

Protein in Pneumocystis carinii: studied in [Livi 1994, Anderson 2000, Golos 2001, Saxl 2001, Ferrari 2008]; THYA (P13100) [Anderson 1999]
Natural substrates and products in Pneumocystis carinii: 5,10-methylenetetrahydrofolate + dUMP -> dihydrofolate + dTMP (biosynthesis of thymidylic acid, only de novo source of thymidine, crucial for DNA replication in every organism) [Livi 1994, Anderson 1999, Anderson 2000, Golos 2001, Saxl 2001]
Substrates and products in Pneumocystis carinii: 5,10-methylenetetrahydrofolate + dUMP <=> dihydrofolate + dTMP [Livi 1994, Anderson 1999, Anderson 2000, Golos 2001, Saxl 2001]; 5,10-methylenetetrahydrofolate + dUMP -> dihydrofolate + dTMP [Ferrari 2008]
Cofactors in Pneumocystis carinii: N5,N10-methylenetetrahydrofolate [Ferrari 2008]
Inhibitors (-) in Pneumocystis carinii: CB3717 [Anderson 1999]; 1,1-bis-(4-hydroxyphenyl)-1H-naphtho[1,2-c]furan-3-one [Ferrari 2008]; 3,3-bis-(3-chloro-4-hydroxyphenyl)-1H,3H-[1,8-c,d]pyran-1-one [Ferrari 2008]; benzyloxycarbonylamino-N,O-didansyl-L-tyrosine [Ferrari 2008]; N,O-didansyl-L-tyrosine [Ferrari 2008]
Ki in Pneumocystis carinii: 0.00009 mM for CB3717 [Anderson 1999]
Subunits in Pneumocystis carinii: dimer [Anderson 1999, Saxl 2001]
Crystal structure in Pneumocystis carinii: crystals belong to space group P2(1)2(1)2(1), a = 54.05 A, b = 66.16 A and c = 178.76 A [Anderson 1999]
Application in Pneumocystis carinii: medicine [Livi 1994, Golos 2001]; medicine (important drug target, fungus causes opportunistic pneumonia infections in immune-compromised patients and is among the leading causes of death of AIDS patients, inhibitors selective for fungal TS over human TS will be greatly beneficial in combating this disease) [Anderson 2000]

Protein in Trypanosoma congolense: causes nagana, the equivalent disease of cattle [Al Chalabi 1977]
Natural substrates and products in Trypanosoma congolense: 5,10-methylenetetrahydrofolate + dUMP -> dihydrofolate + dTMP [Al Chalabi 1977]
Substrates and products in Trypanosoma congolense: 5,10-methylenetetrahydrofolate + dUMP <=> dihydrofolate + dTMP [Al Chalabi 1977]
Inhibitors (-) in Trypanosoma congolense: 2-mercaptoethanol [Al Chalabi 1977]; antrycide [Al Chalabi 1977]; dimidium [Al Chalabi 1977]; ethidium [Al Chalabi 1977]; Mg2+ [Al Chalabi 1977]; Pentamidine [Al Chalabi 1977]; prothidium [Al Chalabi 1977]; suramin [Al Chalabi 1977]
Specific activity in Trypanosoma congolense: 0.00014 µmol/min/mg [Al Chalabi 1977]
Source tissue in Trypanosoma congolense: blood (intracellular parasites, host blood) [Al Chalabi 1977]; blood (obtained from infected rat blood) [Al Chalabi 1977]
Application in Trypanosoma congolense: medicine (possible target for chemotherapeutic attack) [Al Chalabi 1977]

Protein in Babesia gibsoni: Bgdhfr-ts (B5U9U8) (bifunctional dihydrofolate reductase-thymidylate synthase) [Aboge 2008]
Natural substrates and products in Babesia gibsoni: 5,10-methylenetetrahydrofolate + deoxyuridine monophosphate -> 7,8-dihydrofolate + deoxythymidine monophosphate [Aboge 2008]
Inhibitors (-) in Babesia gibsoni: antifolate (inhibits activitiy of bifunctional DHFR-TS enzyme) [Aboge 2008]
Localisation in Babesia gibsoni: cytoplasm [Aboge 2008]; soluble [Aboge 2008]
Source tissue in Babesia gibsoni: merozoite [Aboge 2008]
Subunits in Babesia gibsoni: x * 58800, calculated, 57000, SDS-PAGE [Aboge 2008]
Molecular weight in Babesia gibsoni: 58000 Da (SDS-PAGE, bifunctional native BgDHFR-TS enzyme from the parasite lysate) [Aboge 2008]; 58800 Da (x * 58800, calculated, 57000, SDS-PAGE) [Aboge 2008]
Cloning in Babesia gibsoni: expression in Escherichia coli [Aboge 2008]
Purification in Babesia gibsoni: glutathione elusion method [Aboge 2008]; recombinant protein [Aboge 2008]
Names used in Babesia gibsoni: BgDHFR-TS [Aboge 2008]; DHFR-TS [Aboge 2008]; dihydrofolate reductase-thymidylate synthase [Aboge 2008]

Protein in Strigomonas oncopelti: studied in [Al Chalabi 1977]
Natural substrates and products in Strigomonas oncopelti: 5,10-methylenetetrahydrofolate + dUMP -> dihydrofolate + dTMP [Al Chalabi 1977]
Substrates and products in Strigomonas oncopelti: 5,10-methylenetetrahydrofolate + dUMP <=> dihydrofolate + dTMP [Al Chalabi 1977]
Inhibitors (-) in Strigomonas oncopelti: 2-mercaptoethanol [Al Chalabi 1977]; antrycide [Al Chalabi 1977]; dimidium [Al Chalabi 1977]; ethidium [Al Chalabi 1977]; Mg2+ [Al Chalabi 1977]; Pentamidine [Al Chalabi 1977]; prothidium [Al Chalabi 1977]; suramin [Al Chalabi 1977]
Specific activity in Strigomonas oncopelti: 0.00054 µmol/min/mg [Al Chalabi 1977]
Source tissue in Strigomonas oncopelti: blood (intracellular parasites, host blood) [Al Chalabi 1977]
Application in Strigomonas oncopelti: medicine (possible target for chemotherapeutic attack) [Al Chalabi 1977]

Protein in Penaeus vannamei: TS (C6GJB8) [Arvizu-Flores 2009a]
Substrates and products in Penaeus vannamei: 5,10-methylenetetrahydrofolate + dUMP -> dihydrofolate + dTMP [Arvizu-Flores 2009a]
Cofactors in Penaeus vannamei: N5,N10-methylenetetrahydrofolate [Arvizu-Flores 2009a]
Inhibitors (-) in Penaeus vannamei: (S)-2-(5(((1,2-dihydro-3-methyl-1-oxobenzo[f]quinazolin-9 yl)methyl)amino)1-oxo-2-isoindolinyl)glutaric acid [Arvizu-Flores 2009a]; 10-propargyl-5,8-dideazafolate [Arvizu-Flores 2009a]
IC50 in Penaeus vannamei: 0.00015 mM for (S)-2-(5(((1,2-dihydro-3-methyl-1-oxobenzo[f]quinazolin-9 yl)methyl)amino)1-oxo-2-isoindolinyl)glutaric acid (at 30°C) [Arvizu-Flores 2009a]; 0.00017 mM for 10-propargyl-5,8-dideazafolate (at 30°C) [Arvizu-Flores 2009a]
KM in Penaeus vannamei: 0.0021 mM for dUMP (at 30°C) [Arvizu-Flores 2009a]; 0.0135 mM for 5,10-methylenetetrahydrofolate (at 30°C) [Arvizu-Flores 2009a]
kcat in Penaeus vannamei: 4.1 s-1 for 5,10-methylenetetrahydrofolate (at 30°C) [Arvizu-Flores 2009a]
Function in Penaeus vannamei: physiological function (thymidylate synthase is the only de novo source of dTMP and is essential for DNA replication) [Arvizu-Flores 2009a]
Cloning in Penaeus vannamei: expressed in Escherichia coli BL21(DE3) cells [Arvizu-Flores 2009a]
Purification in Penaeus vannamei: ammonium sulfate precipitation and Q-Sepharose column chromatography [Arvizu-Flores 2009a]
Names used in Penaeus vannamei: ThyA [Arvizu-Flores 2009a]

Protein in Shrimp white spot syndrome virus: Q8QTF3 [Arvizu-Flores 2009a]
Substrates and products in Shrimp white spot syndrome virus: 5,10-methylenetetrahydrofolate + dUMP -> dihydrofolate + dTMP [Arvizu-Flores 2009a]
Cofactors in Shrimp white spot syndrome virus: N5,N10-methylenetetrahydrofolate [Arvizu-Flores 2009a]
Inhibitors (-) in Shrimp white spot syndrome virus: (S)-2-(5(((1,2-dihydro-3-methyl-1-oxobenzo[f]quinazolin-9-yl)methyl)amino)1-oxo-2-isoindolinyl)glutaric acid [Arvizu-Flores 2009a]; 10-propargyl-5,8-dideazafolate [Arvizu-Flores 2009a]
IC50 in Shrimp white spot syndrome virus: 0.00019 mM for (S)-2-(5(((1,2-dihydro-3-methyl-1-oxobenzo[f]quinazolin-9 yl)methyl)amino)1-oxo-2-isoindolinyl)glutaric acid (at 30°C) [Arvizu-Flores 2009a]; 0.00023 mM for 10-propargyl-5,8-dideazafolate (at 30°C) [Arvizu-Flores 2009a]
KM in Shrimp white spot syndrome virus: 0.0012 mM for dUMP (at 30°C) [Arvizu-Flores 2009a]; 0.0134 mM for 5,10-methylenetetrahydrofolate (at 30°C) [Arvizu-Flores 2009a]
kcat in Shrimp white spot syndrome virus: 2.8 s-1 for 5,10-methylenetetrahydrofolate (at 30°C) [Arvizu-Flores 2009a]
Function in Shrimp white spot syndrome virus: physiological function (thymidylate synthase is the only de novo source of dTMP and is essential for DNA replication) [Arvizu-Flores 2009a]
Cloning in Shrimp white spot syndrome virus: expressed in Escherichia coli BL21(DE3) cells [Arvizu-Flores 2009a]
Purification in Shrimp white spot syndrome virus: ammonium sulfate precipitation and Q-Sepharose column chromatography [Arvizu-Flores 2009a]
Names used in Shrimp white spot syndrome virus: ThyA [Arvizu-Flores 2009a]

Protein in Corynebacterium glutamicum: studied in [Kan 2010, Park 2010]
Substrates and products in Corynebacterium glutamicum: 5,10-methylenetetrahydrofolate + dUMP -> dihydrofolate + dTMP [Kan 2010, Park 2010]; thymidylate synthase form ThyX has no activity in Corynebacterium glutamicum [Kan 2010]
Cofactors in Corynebacterium glutamicum: the enzyme is FAD-independent [Kan 2010]
Specific activity in Corynebacterium glutamicum: 414 µmol/min/mg (purified enzyme, in 50 mM Tris-HCl buffer (pH 8.0), at 37°C) [Kan 2010]
Function in Corynebacterium glutamicum: metabolism (ThyA is the sole catalyst for thymidylate biosynthesis in Corynebacterium glutamicum) [Kan 2010]
Subunits in Corynebacterium glutamicum: x * 29100, SDS-PAGE [Kan 2010]; x * 29400, calculated from amino acid sequence [Kan 2010]
Molecular weight in Corynebacterium glutamicum: 29100 Da (x * 29100, SDS-PAGE) [Kan 2010]; 29400 Da (x * 29400, calculated from amino acid sequence) [Kan 2010]
Cloning in Corynebacterium glutamicum: expressed in Escherichia coli NovaBlue cells [Kan 2010]; expressed in Escherichia coli strain chi2913 [Park 2010]
Purification in Corynebacterium glutamicum: nickel-chelate column chromatography, gel filtration [Kan 2010]
Names used in Corynebacterium glutamicum: ThyA [Kan 2010, Park 2010]

Protein in Geobacillus virus E2: A6M9A2 (GVE2, deep-sea thermophilic bacteriophage) [Wang 2008]
Natural substrates and products in Geobacillus virus E2: 5,10-methylenetetrahydrofolate + dUMP -> 7,8-dihydrofolate + dTMP (thymidylate synthase is essential for de novo synthesis of dTMP and is a key enzyme involved in DNA synthesis and transcriptional regulation of organisms) [Wang 2008]; recombinant protein is able to bind its own RNA [Wang 2008]
Substrates and products in Geobacillus virus E2: 5,10-methylenetetrahydrofolate + dUMP -> 7,8-dihydrofolate + dTMP [Wang 2008]
Source tissue in Geobacillus virus E2: expressed early after Geobacillus virus E2 infection [Wang 2008]
Subunits in Geobacillus virus E2: x * 31000, SDS-PAGE and calculated [Wang 2008]
Molecular weight in Geobacillus virus E2: 31000 Da (recombinant GVE2-TS protein, SDS-PAGE) [Wang 2008]; 31000 Da (x * 31000, SDS-PAGE and calculated) [Wang 2008]
Cloning in Geobacillus virus E2: expression in Escherichia coli as fusion protein with glutathione S-transferase [Wang 2008]; expression in Escherichia coli BL21 (DE3) as a fusion protein with glutathione S-transferase (GST) [Wang 2008]
Purification in Geobacillus virus E2: GST-GVE2 TS fusion protein is purified by glutathione-Sepharose beads [Wang 2008]
Names used in Geobacillus virus E2: Thy1 [Wang 2008]; ThyA [Wang 2008]

Protein in Enterococcus faecium: var. durans [McCuen 1975]; synonym Enterococcus faecium [Voeller 1995]; studied in [Ferrari 2008]
Natural substrates and products in Enterococcus faecium: 5,10-methylenetetrahydrofolate + dUMP -> dihydrofolate + dTMP [McCuen 1975, Voeller 1995]
Substrates and products in Enterococcus faecium: 5,10-methylenetetrahydrofolate + dUMP <=> dihydrofolate + dTMP [McCuen 1975, Voeller 1995]; 5,10-methylenetetrahydrofolate + dUMP -> dihydrofolate + dTMP [Ferrari 2008]
Cofactors in Enterococcus faecium: N5,N10-methylenetetrahydrofolate [Ferrari 2008]
Inhibitors (-) in Enterococcus faecium: 1,1-bis-(4-hydroxyphenyl)-1H-naphtho[1,2-c]furan-3-one [Ferrari 2008]; 3,3-bis-(3-chloro-4-hydroxyphenyl)-1H,3H-[1,8-c,d]pyran-1-one [Ferrari 2008]; benzyloxycarbonylamino-N,O-didansyl-L-tyrosine [Ferrari 2008]; N,O-didansyl-L-tyrosine [Ferrari 2008]

Protein in Bacillus subtilis: studied in [Belfort 1983, Carlson 1997, Fox 1999, Changchien 2000]; thyA1 (P0CI79) [Stout 1998]
Natural substrates and products in Bacillus subtilis: 5,10-methylenetetrahydrofolate + dUMP -> dihydrofolate + dTMP [Belfort 1983, Carlson 1997, Stout 1998, Fox 1999, Changchien 2000]
Substrates and products in Bacillus subtilis: 5,10-methylenetetrahydrofolate + dUMP <=> dihydrofolate + dTMP [Belfort 1983, Carlson 1997, Stout 1998, Fox 1999, Changchien 2000]
Activators (+) in Bacillus subtilis: dithiothreitol [Changchien 2000]
Inhibitors (-) in Bacillus subtilis: 5-fluoro-2'-deoxyuridylic acid [Carlson 1997]
Ki in Bacillus subtilis: 0.000001 mM for 5-fluoro-2'-deoxyuridylic acid [Carlson 1997]
Subunits in Bacillus subtilis: dimer [Belfort 1983, Fox 1999]
Thermal stability in Bacillus subtilis: 50 °C (fairly stable, incubation for 10 min results in loss of 50% enzyme activity) [Changchien 2000]
Cloning in Bacillus subtilis: 2 different thymidilate synthases, bsTS-A and bsTS-B [Stout 1998]; contains 2 genes for thymidilate synthase, ThyA and ThyB [Fox 1999]

References:
[Bachmann 1987] Bachmann, B.; Follmann, H. Deoxyribonucleotide biosynthesis in green algae: characterization of thymidylate synthase-dihydrofolate reductase in Scenedesmus obliquus (1987), Arch. Biochem. Biophys., 256, 244-252.
[Capco 1973] Capco, G.R.; Krupp, J.R.; Mathews, C.K. Bacteriophage-coded thymidylate synthetase: characteristics of the T4 and T5 enzymes (1973), Arch. Biochem. Biophys., 158, 726-735.
[Galivan 1974] Galivan, J.; Maley, G.F.; Maley, F. Purification and properties of T2 bacteriophage-induced thymidylate synthetase (1974), Biochemistry, 13, 2282-2289.
[McCuen 1975] McCuen, R.W.; Sirotnak, F.M. Thymidylate synthetase from Diplococcus pneumoniae, properties and inhibition by folate analogs (1975), Biochim. Biophys. Acta, 384, 369-380.
[Al Chalabi 1977] Al Chalabi, K.; Gutteridge, W.E. Presence and properties of thymidylate synthase in trypanosomatids (1977), Biochim. Biophys. Acta, 481, 71-79.
[Belfort 1983] Belfort, M.; Moelleken, A.; Maley, G.F.; Maley, F. Purification and properties of T4 phage thymidylate synthetase produced by the cloned gene in an amplification vector (1983), J. Biol. Chem., 258, 2045-2051.
[Pattanakitsakul 1984] Pattanakitsakul, S.N.; Ruenwongsa, P. Characterization of thymidylate synthetase and dihydrofolate reductase from Plasmodium berghei (1984), Int. J. Parasitol., 14, 513-520.
[Galova 1992] Galova, M.; Koptidesova, D.; Rusznakova, D.; Racay, P.; Kollarova, M. Characteristics of NADPH-dependent thymidylate synthetase purified from Streptomyces aureofaciens (1992), Arch. Biochem. Biophys., 296, 81-87.
[Livi 1994] Livi, L.L.; Edman, U.; Schneider, G.P.; Greene, P.J.; Santi, D.V. Cloning, expression and characterization of thymidylate synthase from Cryptococcus neoformans (1994), Gene, 150, 221-226.
[So 1994] So, N.N.C.; Wong, P.C.L.; Ko, R.C. Angiostrongylus cantonensis: Characterization of thymidylate synthetase (1994), Exp. Parasitol., 79, 526-535.
[Voeller 1995] Voeller, D.M.; Changchien, L.M.; Maley, G.F.; Maley, F.; Takechi, T.; Turner, R.E.; Montfort, W.R.; Allegra, C.J.; Chu, E. Characterization of a specific interaction between Escherichia coli thymidylate synthase and Escherichia coli thymidylate synthase mRNA (1995), Nucleic Acids Res., 23, 869-875.
[Cho 1996] Cho, S.W.; Lee, J.; Cho, E.H. Effects of mutation at arginine-218 residue on the reaction of synthetic thymidylate synthase and 5-fluorouracil (1996), Exp. Mol. Med., 28, 77-83.
[Gokhale 1996] Gokhale, R.S.; Agarwalla, S.; Santi, D.V.; Balaram, P. Covalent reinforcement of a fragile region in the dimeric enzyme thymidylate synthase stabilizes the protein against chaotrope-induced unfolding (1996), Biochemistry, 35, 7150-7158.
[Hekmat-Nejad 1996] Hekmat-Nejad, M.; Rathod, P.K. Kinetics of Plasmodium flaciparum thymidylate synthase: interactions with high-affinity metabolites of 5-fluoroorotate and D1694 (1996), Antimicrob. Agents Chemother., 40, 1628-1632.
[Carlson 1997] Carlson, J.H.; Hill, S.A. Identification and characterization of thymidylate synthase from Neisseria gonorrhoeae (1997), FEMS Microbiol. Lett., 151, 225-230.
[Spencer 1997] Spencer, H.T.; Villafranca, J.E.; Appleman, J.R. Kinetic scheme for thymidylate synthase from Escherichia coli: determination from measurements of ligand binding, primary and secondary isotope effects, and pre-steady-state catalysis (1997), Biochemistry, 36, 4212-4222.
[Liang 1998] Liang, P.H.; Anderson, K.S. Substrate channeling and domain-domain interactions in bifunctional thymidylate synthase-dihydrofolate reductase (1998), Biochemistry, 37, 12195-12205.
[Stout 1998] Stout, T.J.; Schellenberger, U.; Santi, D.V.; Stroud, R.M. Crystal structures of a unique thermal-stable thymidylate synthase from Bacillus subtilis (1998), Biochemistry, 37, 14736-14747.
[Anderson 1999] Anderson, A.C.; O'Neil, R.H.; DeLano, W.L.; Stroud, R.M. The structural mechanism for half-the-sites reactivity in an enzyme, thymidylate synthase, involves a relay of changes between subunits (1999), Biochemistry, 38, 13829-13836.
[Fox 1999] Fox, K.M.; Maley, F.; Garibian, A.; Changchien, L.M.; Van Roey, P. Crystal structure of thymidylate synthase A from Bacillus subtilis (1999), Protein Sci., 8, 538-544.
[Anderson 2000] Anderson, A.C.; Perry, K.M.; Freymann, D.M.; Stroud, R.M. The crystal structure of thymidylate synthase from Pneumocystis carinii reveals a fungal insert important for drug design (2000), J. Mol. Biol., 297, 645-657.
[Changchien 2000] Changchien, L.M.; Garibian, A.; Frasca, V.; Lobo, A.; Maley, G.F.; Maley, F. High-Level expression of Escherichia coli and Bacillus subtilis thymidylate synthases (2000), Protein Expr. Purif., 19, 265-270.
[Golos 2001] Golos, B.; Dzik, J.M.; Kazimierczuk, Z.; Ciesla, J.; Zielinski, Z.; Jankowska, J.; Kraszewski, A.; Stawinski, J.; Rode, W.; Shugar, D. Interaction of thymidylate synthase with the 5'-thiophosphates, 5'-dithiophosphates, 5'-H-phosphonates and 5'-S-thiosulfates of 2'-deoxyuridine, thymidine and 5-fluoro-2'-deoxyuridine (2001), Biol. Chem., 382, 1439-1445.
[Saxl 2001] Saxl, R.L.; Changchien, L.M.; Hardy, L.W.; Maley, F. Parameters affecting the restoration of activity to inactive mutants of thymidylate synthase via subunit exchange: Further evidence that thymidylate synthase Is a half-of-the-sites activity enzyme (2001), Biochemistry, 40, 5275-5282.
[Aboge 2008] Aboge, G.O.; Jia, H.; Terkawi, M.A.; Goo, Y.K.; Nishikawa, Y.; Sunaga, F.; Namikawa, K.; Tsuji, N.; Igarashi, I.; Suzuki, H.; Fujisaki, K.; Xuan, X. Cloning, expression and characterization of Babesia gibsoni dihydrofolate reductase-thymidylate synthase: inhibitory effect of antifolates on its catalytic activity and the parasite proliferation (2008), Antimicrob. Agents Chemother., 52, 4072-4080.
[Jung 2008] Jung, W.S.; Shin, S.; Park, I.K. Novobiocin inhibits the self-splicing of the primary transcripts of T4 phage thymidylate synthase gene (2008), Mol. Cell. Biochem., 314, 143-149.
[Wang 2008] Wang, Y.; Zhang, X. Identification and characterization of a novel thymidylate synthase from deep-sea thermophilic bacteriophage Geobacillus virus E2 (2008), Virus Genes, 37, 218-224.
[Ferrari 2008] Ferrari, S.; Losasso, V.; Costi, M. Sequence-based identification of specific drug target regions in the thymidylate synthase enzyme family (2008), ChemMedChem, 3, 392-401.
[Arvizu-Flores 2009a] Arvizu-Flores, A.A.; Aispuro-Hernandez, E.; Garcia-Orozco, K.D.; Varela-Romero, A.; Valenzuela-Soto, E.; Velazquez-Contreras, E.F.; Rojo-Dominguez, A.; Yepiz-Plascencia, G.; Maley, F.; Sotelo-Mundo, R.R. Functional identity of the active sites of crustacean and viral thymidylate synthases (2009), Comp. Biochem. Physiol. C, 150, 406-413.
[Kan 2010] Kan, S.C.; Liu, J.S.; Hu, H.Y.; Chang, C.M.; Lin, W.D.; Wang, W.C.; Hsu, W.H. Biochemical characterization of two thymidylate synthases in Corynebacterium glutamicum NCHU 87078 (2010), Biochim. Biophys. Acta, 1804, 1751-1759.
[Park 2010] Park, M.; Cho, S.; Lee, H.; Sibley, C.H.; Rhie, H. Alternative thymidylate synthase, ThyX, involved in Corynebacterium glutamicum ATCC 13032 survival during stationary growth phase (2010), FEMS Microbiol. Lett., 307, 128-134.
[Chanama 2011] Chanama, M.; Chanama, S.; Shaw, P.J.; Chitnumsub, P.; Leartsakulpanich, U.; Yuthavong, Y. Formation of catalytically active cross-species heterodimers of thymidylate synthase from Plasmodium falciparum and Plasmodium vivax (2011), Mol. Biol. Rep., 38, 1029-1037.
[Osorio 2013] Osorio, E.; Aguilera, C.; Naranjo, N.; Mari­n, M.; Muskus, C. Biochemical characterization of the bifunctional enzyme dihydrofolate reductase-thymidylate synthase from Leishmania (Viannia) and its evaluation as a drug target (2013), Biomedica, 33, 393-401 .